# O-succinyl-L-homoserine succinate-lyase (adding cysteine)
KEGG reaction R03260

[Equation]
O-Succinyl-L-homoserine + L-Cysteine <=> L-Cystathionine + Succinate

[Compounds]
Succinate (C00042, C4H6O4)
L-Cysteine (C00097, C3H7NO2S)
O-Succinyl-L-homoserine (C01118, C8H13NO6)
L-Cystathionine (C02291, C7H14N2O4S)

[Substrate-product pairs]
Succinate / O-Succinyl-L-homoserine (RC00020)
L-Cysteine / L-Cystathionine (RC00069)
O-Succinyl-L-homoserine / L-Cystathionine (RC02866)

[Pathways]
Cysteine and methionine metabolism (map00270)
Metabolic pathways (map01100)
Biosynthesis of secondary metabolites (map01110)
Biosynthesis of amino acids (map01230)

[Modules]
Methionine biosynthesis, aspartate => homoserine => methionine (M00017)

[Enzymes]
4.2.99.10 Transferred to (EC 2.5.1.48)

[Orthologs]
cystathionine gamma-synthase (metB, K01739): budding yeast STR2, HSU1, YML082W; Arabidopsis AT1G33320, MTO1; E. coli metB

[Cross-references]
RHEA: 20400
